Complex: SUG1-NLRC4-CASP8 complex
Species: Homo sapiens
Database: CORUM
Description: SUG1 interacts with IPAF to enable IPAF ubiquitination. Ubiquitinated IPAF recruits caspase 8, forming a multimolecular complex responsible for caspase 8-dependent cell death.
Synonyms: SUG1-IPAF-CASP8 complex; PSMC5-NLRC4-CASP8 complex
Functions: protein ubiquitination; positive regulation of apoptotic process
Cell line: A549 cells
Purification: anti bait coimmunoprecipitation; confocal microscopy
Reference: PMID 20085538

Subunits (3):
- CASP8 (caspase 8): Caspase-8
- NLRC4 (NLR family CARD domain containing 4): NLR family CARD domain-containing protein 4
- PSMC5 (proteasome 26S subunit, ATPase 5): 26S proteasome regulatory subunit 8
